Category: Tuberous Sclerosis
Organism: Homo sapiens
Source: DisGeNet, disease

Members (3):
IFNG, TSC1, TSC2